Soh2020 - Spatio-temporal morphogen gradient and BMP signaling (BioModels MODEL2012070002)

This model couples BMP morphogen gradient formation with Smad signaling in zebrafish and reproduces Fig.3B of the referenced paper. mBMP4 diffuses and forms a morphogen gradient in the host tissue where differential signal transduction kinetics for pSmad2 versus pSmad5 lead to narrow (pSmad2) versus wide (pSmad5) signal activity ranges in response to the same morphogen gradient (mBMP4) as input. The model file is in MorpheusML format and can be opened in the free, open-source multicellular modeling software Morpheus (https://morpheus.gitlab.io) to simulate the time course (movie) of the spatio-temporal dynamics. Further optional plots of the radial solution profile and the time courses of mean concentrations over the domain are included and temporarily inactivated in the model file, in section Analysis.
Publication: Integration of Nodal and BMP Signaling by Mutual Signaling Effector Antagonism. | Soh GH, Pomreinke AP, Müller P | Cell reports , 4/ 2020 , Volume 31 , Issue 1 , pages: 107487 , PubMed ID: 32268105 | Systems Biology of Development Group, Friedrich Miescher Laboratory of the Max Planck Society, Max-Planck-Ring 9, 72076 Tübingen, Germany. | Opposing sources of bone morphogenetic protein (BMP) and Nodal signaling molecules are sufficient to induce the formation of a full axis in zebrafish embryos. To address how these signals orchestrate patterning, we transplant sources of fluorescently tagged Nodal and BMP into zebrafish embryos, robustly inducing the formation of secondary axes. Nodal and BMP signal non-cell-autonomously and form similar protein gradients in this context, but the signaling range of Nodal (pSmad2) is shorter than the BMP range (pSmad5). This yields a localized region of pSmad2 activity around the Nodal source, overlapping with a broad domain of pSmad5 activity across the embryo. Cell fates induced in various regions stereotypically correlate with pSmad2-to-pSmad5 ratios and can even be induced BMP- and Nodal-independently with different ratios of constitutively active Smad2 and Smad5. Strikingly, we find that Smad2 and Smad5 antagonize each other for specific cell fates, providing a mechanism for how cells integrate and discriminate between overlapping signals during development.

Format: Other